Tear Film Mucins: Front Line Defenders of the Ocular Surface; Comparison with Airway and Gastrointestinal Tract Mucins
PMC4222248

Automatic matches of the figure's words to Mus musculus gene names (unchecked): Egfr, Egf, Orm3
